Organism: Arabidopsis thaliana (Mouse-ear cress)

Sub-pathway: pyridoxine 5'-phosphate from D-erythrose 4-phosphate
Step 3 of 5: Phosphoserine aminotransferase 1, chloroplastic, gene PSAT1 (At4g35630), UniProt Q96255, EC 2.6.1.52
  O-phospho-L-serine + 2-oxoglutarate = 3-phosphooxypyruvate + L-glutamate [RHEA:14329] PMID:16289358, PMID:9881164
  4-(phosphooxy)-L-threonine + 2-oxoglutarate = (R)-3-hydroxy-2-oxo-4-phosphooxybutanoate + L-glutamate [RHEA:16573] PMID:16289358, PMID:9881164
  Cofactors: pyridoxal 5'-phosphate
  Regulation: Inhibited by high concentration of cysteine and by 3-phosphonooxypyruvate. Not inhibited by serine, threonine, valine, glycine, tryptophan and O-acetyl-L-serine.
  Location: Plastid, chloroplast
  Evidence for the pathway: experimental (PMID:16289358, PMID:9881164)

Pathway: pyridoxine 5'-phosphate biosynthesis (cofactor biosynthesis) in Arabidopsis thaliana (Mouse-ear cress).
